L-proline biosynthesis in Burkholderia orbicola (strain MC0-3)

Class: Amino-acid biosynthesis

Sub-pathway: L-glutamate 5-semialdehyde from L-glutamate
Step 1 of 2: Glutamate 5-kinase, gene proB (Bcenmc03_0554), UniProt B1JVA2, EC 2.7.2.11
  L-glutamate + ATP = L-glutamyl 5-phosphate + ADP [RHEA:14877]
  Location: Cytoplasm
  Function: Catalyzes the transfer of a phosphate group to glutamate to form L-glutamate 5-phosphate.
  Evidence for the pathway: by sequence model
Step 2 of 2: Gamma-glutamyl phosphate reductase, gene proA (Bcenmc03_0624), UniProt B1JVH2, EC 1.2.1.41
  L-glutamate 5-semialdehyde + phosphate + NADP(+) = L-glutamyl 5-phosphate + NADPH + H(+) [RHEA:19541]
  Location: Cytoplasm
  Evidence for the pathway: by sequence model
